Pathway figure: SHP-2 in cytokine receptor signaling
Paper: SHP-2 in Lymphocytes' Cytokine and Inhibitory Receptor Signaling. Charlène Niogret, et al. Front Immunol. 2019;10:2468. PMC6823243, F3
Candidate Homo sapiens genes, from OCR of the figure and alias matching: PI3, PDK1, GRB2, MTOR

Caption: SHP-2 in cytokine receptor signaling. Cytokine binding to the receptor induces formation of the SHP-2-containing complex. Besides being involved in the activation of ERK, SHP-2 can modulate phosphoinositide 3-kinase (PI3K) activity. PI3K mediates the conversion of phosphatidylinositol 4,5-bisphosphate (PI4,5P2) into phosphatidylinositol 3,4,5-trisphosphate (PI3,4,5P3), which leads to phosphoinositide-dependent kinase 1 (PDK1) recruitment, AKT phosphorylation, and mammalian target of rapamycin (mTOR) activation. Residues phosphorylated by janus kinases (JAKs) in the cytoplasmic portion of the receptor act as binding sites for signal transducers and activators of transcription (STAT) proteins, that are further phosphorylated by JAKs, allowing dimerization and nuclear translocation. This pathway can also be modulated by SHP-2.
